# CFL2 (cofilin 2)

Organism: Homo sapiens
Source: PhosphoSitePlus regulatory sites

Modified sites with a known effect (1):
- S3 phosphorylation: _____MAsGVTVNDE | function: protein conformation | PMID 32863228

Protein type: Cytoskeletal; Motility/polarity/chemotaxis; Nuclear receptor co-regulator
UniProt: Q9Y281
